Putative mechanism for EGCG-conducted cardioprotection against H2O2-induced oxidative stress through the Akt/GSK-3B /caveolae pathways in cultured H9c2 cells
Molecular targets for anti-oxidative protection of green tea polyphenols against myocardial ischemic injury. Shih-Rong Hsieh, et al. Biomedicine (Taipei). 2014 Dec;4(4):23. PMC4264984, F5

The putative mechanism for EGCG-conducted cardioprotection against H2O2-induced oxidative stress through the Akt/GSK-3β /caveolae pathways in cultured H9c2 cells. EGCG is hypothesized to protect cardiac cells from oxidative stress by PI3K/Akt survival pathway to attenuate the GSK-3β signaling on cardiac cell death.

Text mining of the figure suggests these Homo sapiens genes: ENO1, INPP4B, PRDX4, SDHA, ALDH2, OAT, STAU2, HNRNPK, CAV1, GSN, CCND1
